# (Gal)4 (GlcNAc)6 (LFuc)1 (Man)3 (Neu5Ac)4
KEGG glycan G06346

Properties
Mass: 3683.4
Composition: (Gal)4 (GlcNAc)6 (LFuc)1 (Man)3 (Neu5Ac)4

Cross-references
CCSD
GlyTouCan: G31606TH
JCGGDB: JCGG-STR012393
